Reaction catalysed:
- dTDP-3-amino-3,6-dideoxy-alpha-D-galactopyranose + 2-oxoglutarate = dTDP-3-dehydro-6-deoxy-alpha-D-galactose + L-glutamate
Rhea reactions: dTDP-3-amino-3,6-dideoxy-alpha-D-galactopyranose + 2-oxoglutarate = dTDP-3-dehydro-6-deoxy-alpha-D-galactose + L-glutamate (RHEA:31619)
Cofactors recorded on its proteins: pyridoxal 5'-phosphate (2)
Pathways recorded on its proteins:
- Antibiotic biosynthesis (1)

Swiss-Prot proteins (2 in 2 organisms):
- Aneurinibacillus thermoaerophilus: fdtB (Q6T1W6)
- Streptomyces ravidus: ravAMT (D1H0I5)

This is EC 2.6.1.90, dTDP-3-amino-3,6-dideoxy-alpha-D-galactopyranose transaminase.
Other names: dTDP-6-deoxy-D-xylohex-3-uloseaminase; TDP-3-dehydro-6-deoxy-D-galactose 3-aminotransferase; TDP-3-keto-6-deoxy-D-galactose 3-aminotransferase; TDP-3-keto-6-deoxy-D-galactose-3-aminotransferase
Class: Transferases (EC 2.-.-.-) > Transferring nitrogenous groups (EC 2.6.-.-) > Transaminases (EC 2.6.1.-)
Comments:
- The enzyme is involved in the biosynthesis of dTDP-3-acetamido-3,6-dideoxy-alpha-D-galactose.
- The reaction occurs in the reverse direction.
